A KEGG ortholog group

## Pathways
- Peptidoglycan biosynthesis (map00550)
- Metabolic pathways (map01100)
- beta-Lactam resistance (map01501)

## Functional classification
- KEGG Orthology (KO) > Brite Hierarchies > Protein families: metabolism > Peptidoglycan biosynthesis and degradation proteins
- Enzymes > 3. Hydrolases > 3.4  Acting on peptide bonds (peptidases) > 3.4.16  Serine-type carboxypeptidases > 3.4.16.4  serine-type D-Ala-D-Ala carboxypeptidase
- Peptidoglycan biosynthesis and degradation proteins > Peptidoglycan biosynthesis and degradation > DD-Transpeptidase (Class B PBP)

This ortholog is penicillin-binding protein 2.
KEGG ortholog K05515
Symbol: mrdA
EC: 3.4.16.4

## Genes in model organisms
- Escherichia coli K-12 MG1655: mrdA
- Pseudomonas aeruginosa PAO1: pbpA

## Cross-references
- COG: COG0768
- GO: 0008658 0009002

## References
- Vats P et al. Assembly of the MreB-associated cytoskeletal ring of Escherichia coli. Mol Microbiol 72:170-82 (2009) doi:10.1111/j.1365-2958.2009.06632.x
